Pathway figure: MAPK signaling pathway, which may be dysregulated in TNBC
Paper: Molecular mechanism of triple-negative breast cancer-associated BRCA1 and the identification of signaling pathways. Feng Qi, et al. Oncol Lett. 2019 Mar;17(3):2905-2914. PMC6365902, F2
Possible Homo sapiens genes, matched automatically to the figure's text: DAO, MPI, SRF, FLNA, ERI1, SELL, JUN, LEP, TNF, FAS, DAXX, MAX, TAB2, ECSIT, CD14, NLK, CR1L, 100187907, APP, APMAP

Caption: MAPK signaling pathway, which may be dysregulated in TNBC. Red boxes denote upregulated genes, and blue boxes denote downregulated genes, green and pink boxes represent indicate no differentially expressed genes. TNBC, triple negative breast cancer.
